Organism: Listeria monocytogenes serotype 4a (strain HCC23)

Sub-pathway: D-glyceraldehyde 3-phosphate and glycerone phosphate from D-glucose
Step 3 of 4: ATP-dependent 6-phosphofructokinase, gene pfkA (LMHCC_0998), UniProt B8DHH7, EC 2.7.1.11
  beta-D-fructose 6-phosphate + ATP = beta-D-fructose 1,6-bisphosphate + ADP + H(+) [RHEA:16109]
  Cofactors: Mg(2+)
  Regulation: Allosterically activated by ADP and other diphosphonucleosides, and allosterically inhibited by phosphoenolpyruvate.
  Location: Cytoplasm
  Function: Catalyzes the phosphorylation of D-fructose 6-phosphate to fructose 1,6-bisphosphate by ATP, the first committing step of glycolysis.
  Evidence for the pathway: by sequence model

Sub-pathway: pyruvate from D-glyceraldehyde 3-phosphate
Step 2 of 5: Phosphoglycerate kinase, gene pgk (LMHCC_0142), UniProt B8DD98, EC 2.7.2.3
  (2R)-3-phosphoglycerate + ATP = (2R)-3-phospho-glyceroyl phosphate + ADP [RHEA:14801]
  Location: Cytoplasm
  Evidence for the pathway: by sequence model
Step 3 of 5: 2,3-bisphosphoglycerate-dependent phosphoglycerate mutase, gene gpmA (LMHCC_0337), UniProt B8DFA5, EC 5.4.2.11
  (2R)-2-phosphoglycerate = (2R)-3-phosphoglycerate [RHEA:15901]
  Function: Catalyzes the interconversion of 2-phosphoglycerate and 3-phosphoglycerate.
  Evidence for the pathway: by sequence model
Step 4 of 5: Enolase, gene eno (LMHCC_0145), UniProt B8DDA1, EC 4.2.1.11
  (2R)-2-phosphoglycerate = phosphoenolpyruvate + H2O [RHEA:10164]
  Cofactors: Mg(2+)
  Location: Cytoplasm. Secreted. Cell surface
  Function: Catalyzes the reversible conversion of 2-phosphoglycerate (2-PG) into phosphoenolpyruvate (PEP). It is essential for the degradation of carbohydrates via glycolysis.
  Evidence for the pathway: by sequence model

Pathway: glycolysis (carbohydrate degradation) in Listeria monocytogenes serotype 4a (strain HCC23).
